Type: protein
Organism: Homo sapiens

Targets:
- [this protein] up-regulates the activity of CBX4 by binding. PMID 19336002
- [this protein] up-regulates the activity of FOXG1 by binding. PMID 12657635
- [this protein] up-regulates the activity of PAX9 by binding. PMID 12657635
- [this protein] up-regulates the activity of H3-3A by demethylation at Lys5. PMID 30246379
- [this protein] up-regulates the activity of H3-4 by demethylation at Lys5. PMID 30246379
- [this protein] up-regulates the activity of H3C1 by demethylation at Lys5. PMID 30246379
- [this protein] up-regulates the activity of Histone H3 (protein family) by demethylation. PMID 30246379
- [this protein] represses the expression of NANOG by transcriptional regulation. PMID 31776402
- [this protein] represses the expression of SOX2 by transcriptional regulation. PMID 31776402

Regulator: KDM5B
Identifier: Q9UGL1
Protein name: Lysine-specific demethylase 5B